# YY1
Organism: Homo sapiens
Identifier: P25490
Protein name: Transcriptional repressor protein YY1

Regulation collected from pathway and interaction resources:
1. HDAC3 (Histone deacetylase 3) inhibits YY1 [BioGRID, HINT, HPRD, SIGNOR, SPIKE; PMID 17925399, 18940814, 18542060, 19279113, 9346952, 11486036, 16189514]
2. EP300 (Histone acetyltransferase p300) activates YY1 [BioGRID, DIP, HINT, HPRD, Lit-BM-17, Wang; PMID 9199306, 11486036, 18542060, 19279113, 7758944, 17510411]
3. HDAC2 (Histone deacetylase 2) inhibits YY1 [BioGRID, HINT, HPRD, SIGNOR, SPIKE; PMID 19139378, 9016636, 9346952, 11486036, 8917507]
4. AURKA (Aurora kinase A) acts on YY1 [PhosphoSite, RLIMS-P, Sparser; PMID 28855673, 23226345, 33451333]
5. HDAC1 (Histone deacetylase 1) inhibits YY1 [BioGRID, SIGNOR; PMID 11940654, 18634613, 11486036]
6. PLK1 (Serine/threonine-protein kinase PLK1) activates YY1 [PhosphoSite, RLIMS-P, SIGNOR, Sparser, iPTMnet; PMID 21253604, 22248053, 23226345]
7. ABL1 (Tyrosine-protein kinase ABL1) acts on YY1 [PhosphoSite; PMID 26198631, 29807053]
8. CSNK2A1 (Casein kinase II subunit alpha) activates YY1 [HPRD, PhosphoSite, SIGNOR, iPTMnet, phosphoELM; PMID 22184066, 23226345]
9. MYC (Myc proto-oncogene protein) inhibits YY1 [HINT, HPRD, InnateDB, Lit-BM-17, SIGNOR; PMID 15805285, 8266081]
10. RB1 (Retinoblastoma-associated protein) inhibits YY1 [SPIKE; PMID 11118439, 12588874]
11. SMURF2 (E3 ubiquitin-protein ligase SMURF2) inhibits YY1 [BioGRID, SIGNOR; PMID 34267179, 24803334]
12. AURKB (Aurora kinase B) activates YY1 [HPRD, PhosphoSite, RLIMS-P, SIGNOR, iPTMnet, phosphoELM; PMID 23226345]
13. CREBBP+EP300 complex activates YY1 [SIGNOR; PMID 11486036]
14. EZH2+SUZ12 complex activates YY1 [SIGNOR; PMID 20887952]
15. LYN (Tyrosine-protein kinase Lyn) inhibits YY1 [PhosphoSite, SIGNOR, iPTMnet; PMID 26198631]
16. MTOR (Serine/threonine-protein kinase mTOR) acts on YY1 [REACH, Sparser, Wang; PMID 22482732]
17. NFE2L2 (Nuclear factor erythroid 2-related factor 2) acts on YY1 [InnateDB, NRF2ome; PMID 20309604]
18. SRC (Proto-oncogene tyrosine-protein kinase Src) inhibits YY1 [SIGNOR; PMID 26198631]
19. YES1 (Tyrosine-protein kinase Yes) inhibits YY1 [SIGNOR; PMID 26198631]
20. Signalling regulators without a cited paper, each activates YY1: CREBBP, KAT2B [Wang]
21. Signalling regulators without a cited paper, each inhibits YY1: PHB1 [Wang]
22. NFKB1 (Nuclear factor NF-kappa-B p105 subunit) activates (majority of sources) or inhibits YY1 [ExTRI, NTNU.Curated, TFactS, TRRUST, DoRothEA confidence D; PMID 16784892, 17438126]
23. NFKB1 complex induces transcription of YY1 [ExTRI, NTNU.Curated, TFactS, TRRUST; PMID 16784892, 17438126]
24. NFKB1+NFKB2 complex induces transcription of YY1 [ExTRI, NTNU.Curated, TFactS, TRRUST; PMID 16784892, 17438126]
25. NFKB1+REL complex induces transcription of YY1 [ExTRI, NTNU.Curated, TFactS, TRRUST; PMID 16784892, 17438126]
26. NFKB1+RELA complex induces transcription of YY1 [ExTRI, NTNU.Curated, TFactS, TRRUST; PMID 16784892, 17438126]
27. NFKB1+RELB complex induces transcription of YY1 [ExTRI, NTNU.Curated, TFactS, TRRUST; PMID 16784892, 17438126]
28. NFKB2 complex induces transcription of YY1 [ExTRI, NTNU.Curated, TFactS, TRRUST; PMID 16784892, 17438126]
29. NFKB2+REL complex induces transcription of YY1 [ExTRI, NTNU.Curated, TFactS, TRRUST; PMID 16784892, 17438126]
30. NFKB2+RELA complex induces transcription of YY1 [ExTRI, NTNU.Curated, TFactS, TRRUST; PMID 16784892, 17438126]
31. NFKB2+RELB complex induces transcription of YY1 [ExTRI, NTNU.Curated, TFactS, TRRUST; PMID 16784892, 17438126]
32. REL complex induces transcription of YY1 [ExTRI, NTNU.Curated, TFactS, TRRUST; PMID 16784892, 17438126]
33. RELA complex induces transcription of YY1 [ExTRI, NTNU.Curated, TFactS, TRRUST; PMID 16784892, 17438126]
34. RELA (Transcription factor p65) activates (majority of sources) or inhibits YY1 [ExTRI, NTNU.Curated, TFactS, TRRUST, DoRothEA confidence D; PMID 16784892, 17438126]
35. RELA+RELB complex induces transcription of YY1 [ExTRI, NTNU.Curated, TFactS, TRRUST; PMID 16784892, 17438126]
36. RELB complex induces transcription of YY1 [ExTRI, NTNU.Curated, TFactS, TRRUST; PMID 16784892, 17438126]
37. REL+RELA complex induces transcription of YY1 [ExTRI, NTNU.Curated, TFactS, TRRUST; PMID 16784892, 17438126]
38. REL+RELB complex induces transcription of YY1 [ExTRI, NTNU.Curated, TFactS, TRRUST; PMID 16784892, 17438126]
39. E2F1 (Transcription factor E2F1) represses transcription of YY1 [ExTRI, NTNU.Curated, TFactS, DoRothEA confidence D; PMID 16918502]
40. EP300 (Histone acetyltransferase p300) induces transcription of YY1 [TRRUST; PMID 11486036]
41. ESRRG (Estrogen-related receptor gamma) induces transcription of YY1 [ExTRI, NTNU.Curated; PMID 19721712]
42. FOXP3 (Forkhead box protein P3) regulates transcription of YY1 [HTRIdb; PMID 20554955]
43. HDAC5 (Histone deacetylase 5) induces transcription of YY1 [TRRUST; PMID 18632988]
44. KAT2B (Histone acetyltransferase KAT2B) induces transcription of YY1 [TRRUST; PMID 11486036]
45. SP1 (Transcription factor Sp1) induces transcription of YY1 [ReMap, TRRUST, DoRothEA confidence A; PMID 22553354]
46. SP3 (Transcription factor Sp3) induces transcription of YY1 [TRRUST, DoRothEA confidence D; PMID 22553354]
47. SP4 (Transcription factor Sp4) induces transcription of YY1 [ReMap, TRRUST, DoRothEA confidence A; PMID 22553354]
48. TBX21 (T-box transcription factor TBX21) induces transcription of YY1 [TRRUST, DoRothEA confidence D; PMID 21272048]
49. YY1 (Transcriptional repressor protein YY1) represses transcription of YY1 [ExTRI, NTNU.Curated, ReMap, DoRothEA confidence D; PMID 19712462]
50. hsa-miR-34a targets the mRNA of YY1 [miRTarBase; PMID 21182263, 24970812, 25954903]
51. hsa-miR-29a-3p targets the mRNA of YY1 [miRTarBase, ncRDeathDB; PMID 34061599, 21503900]
52. hsa-miR-134-5p targets the mRNA of YY1 [miRTarBase; PMID 33061445]
53. hsa-miR-192* targets the mRNA of YY1 [miRTarBase; PMID 36914869]
54. hsa-miR-205-5p targets the mRNA of YY1 [miRTarBase; PMID 24763883]
55. hsa-miR-29b targets the mRNA of YY1 [ncRDeathDB; PMID 21503900]
56. hsa-miR-29c targets the mRNA of YY1 [ncRDeathDB; PMID 21503900]
57. hsa-miR-302b targets the mRNA of YY1 [miRTarBase; PMID 32806777]
58. hsa-miR-34b-3p targets the mRNA of YY1 [miRTarBase; PMID 24970812]
59. hsa-miR-34c-5p targets the mRNA of YY1 [miRTarBase; PMID 24970812]
60. hsa-miR-384 targets the mRNA of YY1 [miRTarBase; PMID 33061445]
61. hsa-miR-7-1* targets the mRNA of YY1 [ncRDeathDB; PMID 23208495]
62. hsa-miR-7-2-3p targets the mRNA of YY1 [ncRDeathDB; PMID 23208495]
63. hsa-miR-7-5p targets the mRNA of YY1 [miRTarBase, ncRDeathDB; PMID 23208495]
64. Xist acts on YY1 [lncrnadb; PMID 21729784]
65. Phosphorylation at Tyr8 by LYN [PhosphoSite, SIGNOR; PMID 26198631]
66. Phosphorylation at Thr39 by PLK1 [PhosphoSite, RLIMS-P, SIGNOR, Sparser; PMID 21253604, 22248053, 23226345]
67. Phosphorylation at Ser118 by CSNK2A1 [HPRD, PhosphoSite, SIGNOR, phosphoELM; PMID 23226345]
68. Phosphorylation at Ser180 by AURKB [RLIMS-P, SIGNOR; PMID 23226345]
69. Phosphorylation at Ser184 by AURKB [HPRD, PhosphoSite, RLIMS-P, SIGNOR, phosphoELM; PMID 23226345]
70. Phosphorylation at Tyr254 by LYN [PhosphoSite, SIGNOR; PMID 26198631]; ABL1 [PhosphoSite]
71. Phosphorylation at Ser365 by AURKA [PhosphoSite, Sparser; PMID 28855673, 33451333]
72. Phosphorylation at Tyr383 by LYN [PhosphoSite, SIGNOR; PMID 26198631]
73. Binding partners, no direction known: ACTL6A [HINT, IntAct; PMID 18026119, 35271311]; ARRB1 [IntAct, Lit-BM-17, SPIKE; PMID 19879840]; BAP1 [SPIKE; PMID 20805357]; E2F2 [HPRD, SPIKE, Wang; PMID 12411495, 16189514]; E2F3 [HPRD, Wang; PMID 12411495]; EED [HINT, HPRD, Lit-BM-17; PMID 11158321, 14610174]; FKBP1A [HPRD, SPIKE; PMID 7541038, 16189514]; FKBP3 [HPRD, SPIKE; PMID 11532945, 16189514]; HCFC1 [SPIKE; PMID 20805357]; INO80 [HINT, IntAct; PMID 18026119, 33961781, 35271311]; LHX4 [HuRI, IntAct; PMID 32296183]; MDM2 [HINT, Wang; PMID 15210108, 22659184]; RUVBL1 [HINT, IntAct; PMID 18026119, 24990942, 33961781, 35271311]; RUVBL2 [HINT, IntAct; PMID 18026119, 24990942, 33961781, 35271311]; RYBP [HINT, HPRD, Lit-BM-17, SPIKE, Wang; PMID 10369680, 11953439, 16189514]; SAP30 [HPRD, Lit-BM-17; PMID 12788099]; SP1 [BioGRID, DIP, HPRD; PMID 21335086, 8327494, 9278494]; SREBF1 [HPRD, SPIKE; PMID 10224053, 16713569]; YAF2 [DOMINO, HPRD, Lit-BM-17, SPIKE; PMID 9016636]; YY1AP1 [HINT, IntAct; PMID 14744866, 27939641]

Intercellular roles and location: intracellular
SIGNOR pathways: NOTCH Signaling
NetPath pathways: Notch